A compound

## Properties
- Formula: C8H7NO3
- Exact mass: 165.0426
- Mol weight: 165.15

## Reactions
- 3-Hydroxy-4-hydroxymethyl-2-methylpyridine-5-carboxylate <=> this compound + H2O (R04593)
- Isopyridoxal + NAD+ <=> this compound + NADH + H+ (R05084, EC 1.1.1.416)

## Pathways
- Vitamin B6 metabolism (map00750)

This compound is 5-Pyridoxolactone.
KEGG compound C06052

## Cross-references
- PubChem: 8323
- ChEBI: 2124
- PDB-CCD: 5PN[PDBj]
- NIKKAJI: J101.560E
